# TC 2.A: Porters (uniporters, symporters, antiporters)

Porters (uniporters, symporters, antiporters). Transport systems are included in this subclass if they utilize a carrier-mediated process to catalyze uniport (a single species is transported either by facilitated diffusion or in a membrane potential-dependent process if the solute is charged), antiport (two or more species are transported in opposite directions in a tightly coupled process, not coupled to a direct form of energy other than chemiosmotic energy) and/or symport (two or more species are transported together in the same direction in a tightly coupled process, not coupled to a direct form of energy other than chemiosmotic energy) of secondary carriers (Forrest et al., 2010).
Transport through lipids and aquaporins is entirely driven by the difference in osmotic pressure on the two sides of the membrane. Water transport in cotransporters and uniporters is different: It can be cotransported, energized by coupling to the substrate flux. In the K+/Cl- and the Na+/K+/2Cl- cotransporters (2.A.30), water is cotransported, while water transport in glucose uniporters (2.A.1.1) and Na+-coupled transporters of nutrients (2.A.21) and neurotransmitters (2.A.22) takes place by both osmosis and cotransport (Zeuthen, 2010).
Many transport proteins arose by internal multiplication of repeat units (Saier, 2003). This is particularly true for secondary carriers, a conclusion that has been confirmed (Hennerdal et al., 2010). Topologies of these membrane proteins represent a balance between long and short range lipid-protein interactions (Vitrac et al., 2011).
A system of secondary carrier classification in wide use, specifically for humans and other mammalian species, is the solute carrier (SLC) system. The interconversion of the TC and SLC systems by family is as follows:
Table 1.

Table 2.

2.A.1  The Major Facilitator Superfamily (MFS)
2.A.2  The Glycoside-Pentoside-Hexuronide (GPH):Cation Symporter Family
2.A.3  The Amino Acid-Polyamine-Organocation (APC) Family
2.A.4  The Cation Diffusion Facilitator (CDF) Family
2.A.5  The Zinc (Zn2+)-Iron (Fe2+) Permease (ZIP) Family
2.A.6  The Resistance-Nodulation-Cell Division (RND) Superfamily
2.A.7  The Drug/Metabolite Transporter (DMT) Superfamily
2.A.8  The Gluconate:H+ Symporter (GntP) Family
2.A.9  The Membrane Protein Insertase (YidC/Alb3/Oxa1) Family
2.A.10  The 2-Keto-3-Deoxygluconate Transporter (KdgT) Family
2.A.11  The Citrate-Mg2+:H+ (CitM) Citrate-Ca2+:H+ (CitH) Symporter (CitMHS) Family
2.A.12  The ATP:ADP Antiporter (AAA) Family
2.A.13  The C4-Dicarboxylate Uptake (Dcu) Family
2.A.14  The Lactate Permease (LctP) Family
2.A.15  The Betaine/Carnitine/Choline Transporter (BCCT) Family
2.A.16  The Telurite-resistance/Dicarboxylate Transporter (TDT) Family
2.A.17  The Proton-dependent Oligopeptide Transporter (POT/PTR) Family
2.A.18  The Amino Acid/Auxin Permease (AAAP) Family
2.A.19  The Ca2+:Cation Antiporter (CaCA) Family
2.A.20  The Inorganic Phosphate Transporter (PiT) Family
2.A.21  The Solute:Sodium Symporter (SSS) Family
2.A.22  The Neurotransmitter:Sodium Symporter (NSS) Family
2.A.23  The Dicarboxylate/Amino Acid:Cation (Na+ or H+) Symporter (DAACS) Family
2.A.24  The 2-Hydroxycarboxylate Transporter (2-HCT) Family
2.A.25  The Alanine or Glycine:Cation Symporter (AGCS) Family
2.A.26  The Branched Chain Amino Acid:Cation Symporter (LIVCS) Family
2.A.27  The Glutamate:Na+ Symporter (ESS) Family
2.A.28  The Bile Acid:Na+ Symporter (BASS) Family
2.A.29  The Mitochondrial Carrier (MC) Family
2.A.30  The Cation-Chloride Cotransporter (CCC) Family
2.A.31  The Anion Exchanger (AE) Family
2.A.32  The Silicon Transporter (Sit) Family
2.A.33  The NhaA Na+:H+ Antiporter (NhaA) Family
2.A.34  The NhaB Na+:H+ Antiporter (NhaB) Family
2.A.35  The NhaC Na+:H+ Antiporter (NhaC) Family
2.A.36  The Monovalent Cation:Proton Antiporter-1 (CPA1) Family
2.A.37  The Monovalent Cation:Proton Antiporter-2 (CPA2) Family
2.A.38  The K+ Transporter (Trk) Family
2.A.39  The Nucleobase:Cation Symporter-1 (NCS1) Family
2.A.40  The Nucleobase/Ascorbate Transporter (NAT) or Nucleobase:Cation Symporter-2 (NCS2) Family
2.A.41  The Concentrative Nucleoside Transporter (CNT) Family
2.A.42  The Hydroxy/Aromatic Amino Acid Permease (HAAAP) Family
2.A.43  The Lysosomal Cystine Transporter (LCT) Family
2.A.45  The Arsenite-Antimonite (ArsB) Efflux Family
2.A.46  The Benzoate:H+ Symporter (BenE) Family
2.A.47  The Divalent Anion:Na+ Symporter (DASS) Family
2.A.48  The Reduced Folate Carrier (RFC) Family
2.A.49  The Chloride Carrier/Channel (ClC) Family
2.A.50  The Glycerol Uptake (GUP) or Membrane-bound Acyl Transferase (MBOAT) Family
2.A.51  The Chromate Ion Transporter (CHR) Family
2.A.52  The Ni2+-Co2+ Transporter (NiCoT) Family
2.A.53  The Sulfate Permease (SulP) Family
2.A.54  The Sideroflexin (SFXN) Family (formerly the Mitochondrial Tricarboxylate Carrier (MTC) Family)
2.A.55  The Metal Ion (Mn2+-iron) Transporter (Nramp) Family
2.A.56  The Tripartite ATP-independent Periplasmic Transporter (TRAP-T) Family
2.A.57  The Equilibrative Nucleoside Transporter (ENT) Family
2.A.58  The Phosphate:Na+ Symporter (PNaS) Family
2.A.59  The Arsenical Resistance-3 (ACR3) Family
2.A.60  The Organo Anion Transporter (OAT) Family
2.A.61  The C4-dicarboxylate Uptake C (DcuC) Family
2.A.62  The NhaD Na+:H+ Antiporter (NhaD) Family
2.A.63  The Monovalent Cation (K+ or Na+):Proton Antiporter-3 (CPA3) Family
2.A.64  The Twin Arginine Targeting (Tat) Family
2.A.65  The Bilirubin Transporter (BRT) Family
2.A.66  The Multidrug/Oligosaccharidyl-lipid/Polysaccharide (MOP) Flippase Superfamily
2.A.67  The Oligopeptide Transporter (OPT) Family
2.A.68  The p-Aminobenzoyl-glutamate Transporter (AbgT) Family
2.A.69  The Auxin Efflux Carrier (AEC) Family
2.A.70  The Malonate:Na+ Symporter (MSS) Family
2.A.71  The Folate-Biopterin Transporter (FBT) Family
2.A.72  The K+ Uptake Permease (KUP) Family
2.A.73  The Short Chain Fatty Acid Uptake (AtoE) Family
2.A.74  The 4 TMS Multidrug Endosomal Transporter (MET) Family
2.A.75  The L-Lysine Exporter (LysE) Family
2.A.76  The Resistance to Homoserine/Threonine (RhtB) Family
2.A.77  The Cadmium Resistance (CadD) Family
2.A.78  The Branched Chain Amino Acid Exporter (LIV-E) Family
2.A.79  The Threonine/Serine Exporter (ThrE) Family
2.A.80  The Tricarboxylate Transporter (TTT) Family
2.A.81  The Aspartate:Alanine Exchanger (AAEx) Family
2.A.82  The Organic Solute Transporter (OST) Family
2.A.83  The Na+-dependent Bicarbonate Transporter (SBT) Family
2.A.84  The Chloroplast Maltose Exporter (MEX) Family
2.A.85  The Aromatic Acid Exporter (ArAE) Family
2.A.86  The Autoinducer-2 Exporter (AI-2E) Family (Formerly the PerM Family, TC #9.B.22)
2.A.87  The Prokaryotic Riboflavin Transporter (P-RFT) Family
2.A.88  The Vitamin Uptake Transporter (VUT) Family
2.A.89  The Vacuolar Iron Transporter (VIT) Family
2.A.90  The Vitamin A Receptor/Transporter (STRA6) Family
2.A.91  The Mitochondrial tRNA Import Complex (M-RIC) Family (Formerly 9.C.8)
2.A.92  The Choline Transporter-like (CTL) Family
2.A.93  The Unknown BART Superfamily-1 (UBS1) Family
2.A.94  The Phosphate Permease (Pho1) Family
2.A.95  The 6 TMS Neutral Amino Acid Transporter (NAAT) Family
2.A.96  The Acetate Uptake Transporter (AceTr) Family
2.A.97  The Mitochondrial Inner Membrane K+/H+ and Ca2+/H+ Exchanger (LetM1) Family
2.A.98  The Putative Sulfate Exporter (PSE) Family
2.A.99  The 6TMS Ni2+ uptake transporter (HupE-UreJ) Family
2.A.100  The Ferroportin (Fpn) Family
2.A.101  The Malonate Uptake (MatC) Family (Formerly UIT1)
2.A.102  The 4-Toluene Sulfonate Uptake Permease (TSUP) Family
2.A.103  The Bacterial Murein Precursor Exporter (MPE) Family
2.A.104  The L-Alanine Exporter (AlaE) Family
2.A.105  The Mitochondrial Pyruvate Carrier (MPC) Family
2.A.106  The Ca2+:H+ Antiporter-2 (CaCA2) Family
2.A.107  The MntP Mn2+ exporter (MntP) Family
2.A.108  The Iron/Lead Transporter (ILT) Family
2.A.109  The Tellurium Ion Resistance (TerC) Family
2.A.110  The heme transporter, heme-responsive gene protein (HRG) Family
2.A.111  The Na+/H+ Antiporter-E (NhaE) Family
2.A.112  The KX Blood-group Antigen (KXA) Family
2.A.113  The Nickel/cobalt Transporter (NicO) Family
2.A.114  The Putative Peptide Transporter Carbon Starvation CstA (CstA) Family
2.A.115  The Novobiocin Exporter (NbcE) Family
2.A.116  The Peptidoglycolipid Addressing Protein (GAP) Family
2.A.117  The Chlorhexadine Exporter (CHX) Family
2.A.118  The Basic Amino Acid Antiporter (ArcD) Family
2.A.119  The Organo-Arsenical Exporter (ArsP) Family
2.A.120  The Proline/Amino Acid Permease (PAAP) Family
2.A.121  The Sulfate Transporter (CysZ) Family
2.A.122  The LrgB/CidB Holin-like Glycolate/Glycerate Transporter (LrgB/CidB/GGT) Family
2.A.123  The Sweet; PQ-loop; Saliva; MtN3 (Sweet) Family
2.A.124  The Lysine Exporter (LysO) Family
2.A.125  The Eukaryotic Riboflavin Transporter (E-RFT) Family
2.A.126  The Fatty Acid Exporter (FAX) Family
2.A.127  The Enterobacterial Cardiolipin Transporter (CLT) Family
2.A.128  The Multidrug Resistance Exporter VanZ (VanZ) Family
2.A.129  The Lipid-linked Sugar Translocase (LST) Family
2.A.130  The Type 9 Secretory System (T9SS) Family
2.A.131  The Aminobenzyl Carbon-arsenic Defining Exporter (ABCDE) Family
2.A.132  The Ferrous Iron Transporter (IroT/MavN) Family
2.A.133  The RDD Na+(Li+)(K+)/H+ Antiporter (RDD) Family
2.A.134  The 3 TMS Na+/H+ antiporter, NhaM (NhaM) Family
2.A.135  The Inorganic Cation (H+/Na+,Li+,K+) Antiporter (ICA) Family
2.A.136  The TMEM65 Na+/Ca2+ Exchanger (TMEM65-NCX) Family
2.A.137  Family 2.A.137
2.A.138  Family 2.A.138
2.A.139  Family 2.A.139